Curated chemical-gene interactions, Comparative Toxicogenomics Database
Organism: Homo sapiens

The compound results in decreased activity of protein:
- CHEK1 (PMID 23897988)

Compound: PD 407824 (MeSH C544549)
